A drug

Properties
Formula: C8H7ClN2O2S
Exact mass: 229.9917
Mol weight: 230.67

Efficacy
Antihypoglycemia, Antihypertensive, ATP-sensitive potassium channel opener

Diseases
Hypoglycemia due to hyperinsulinism

Targets
ABCC8(SUR1)/KCNJ11(KIR6.2)

Pathways of the targets
Insulin secretion (hsa04911)

Metabolism
Enzyme: CYP1A2

Class
Cardiovascular agent
DG01583  ATP-sensitive potassium channel opener
Metabolizing enzyme substrate
DG01892  CYP1A2 substrate

The drug described above: Diazoxide (JAN/USP/INN)
KEGG drug D00294
Also called: Hyperstat (TN); Proglycem (TN)

Classification
Anatomical Therapeutic Chemical (ATC) classification > C CARDIOVASCULAR SYSTEM > C02 ANTIHYPERTENSIVES > C02D ARTERIOLAR SMOOTH MUSCLE, AGENTS ACTING ON > C02DA Thiazide derivatives > C02DA01 Diazoxide
Anatomical Therapeutic Chemical (ATC) classification > V VARIOUS > V03 ALL OTHER THERAPEUTIC PRODUCTS > V03A ALL OTHER THERAPEUTIC PRODUCTS > V03AH Drugs for treatment of hypoglycemia > V03AH01 Diazoxide
USP drug classification > Blood Glucose Regulators > Glycemic Agents > Diazoxide
Therapeutic category of drugs in Japan > 3  Agents affecting metabolism > 39  Other agents affecting metabolism > 399  Miscellaneous > 3999  Others
Drug groups > Cardiovascular agent > DG01583  ATP-sensitive potassium channel opener
Drug groups > Metabolizing enzyme substrate > DG01892  CYP1A2 substrate > DG03325  Diazoxide
Target-based classification of drugs > Transporters > ABC transporters > ABCC subfamily > ABCC8(SUR1)/KCNJ11(KIR6.2)
New drug approvals in Japan [br08318.html] > Drugs with new active ingredients
Drug metabolizing enzymes and transporters [br08309.html] > Drug metabolizing enzymes

Comment
Same as: C06949
Therapeutic category: 3999
ATC code: C02DA01 V03AH01
Chemical structure group: DG03325
Product (DG03325): D00294<JP/US> D12987<US>

Cross-references
CAS: 364-98-7
PubChem: 7847360
ChEBI: 4495
PDB-CCD: 20J[PDBj]
LigandBox: D00294
J-GLOBAL: J5.703G
